Reaction: Methionyl-Tryptophanyl-Phenylalanine (MNXM744800) [side 1] = Methionyl-Tryptophanyl-Phenylalanine (MNXM744800) [side 2]
Mass and charge balanced. Transport between compartments.
Compounds:
- Methionyl-Tryptophanyl-Phenylalanine (MNXM744800; biggM:mettrpphe), C25H30N4O4S, charge 0, SMILES CSCC[C@@H](N)C(=O)N[C@@H](CC1=CNC2=C1C=CC=C2)C(=O)N[C@H](CC1=CC=CC=C1)C(=O)O

The same reaction in each source database:
- BiGG: Methionyl-Tryptophanyl-Phenylalanine [model boundary] = Methionyl-Tryptophanyl-Phenylalanine [extracellular]

Names: Exchange of MetTrpPhe

Source identifiers: BiGG EX_mettrpphe_e
MetaNetX MNXR156930
